SynGO synapse annotation of Rph3a
GO-CAM causal activity model. Organism: Mus musculus.
Rationale: the recovery after exhaustive stimulation is markedly increased in rabphilin deficient synapses. Experimental description: M&M (KO mice)

Annotated activities:
1. activity of Rph3a [cell-based assay, knockout, patch-clamp recording: PMID 16763567]
   part of: synaptic vesicle priming (occurs in hippocampal formation) [PMID 16763567]

Gene products: Rph3a